glyoxalase II (Hydroxyacylglutathione hydrolase, gloB, UniProt B7VB64)

Organism: Pseudomonas aeruginosa LESB58
EC: 3.1.2.6

Reactions catalysed:
S-Lactoylglutathione + Water => Glutathione + Hydrogen Ion + L-Lactic acid

Function:
Thiolesterase that catalyzes the hydrolysis of S-D-lactoyl-glutathione to form glutathione and D-lactic acid.